Gallic Acid
Equus caballus, Comparative Toxicogenomics Database, MeSH D005707

Effects on cell and tissue processes:
- Gallic Acid inhibits the reaction [Tetradecanoylphorbol Acetate results in increased reactive oxygen species metabolic process], in Neutrophils (PMID 24060682)
